Sterol Composition Modulates the Response of Saccharomyces cerevisiae to Iron Deficiency
Sterol Composition Modulates the Response of Saccharomyces cerevisiae to Iron Deficiency. Tania Jordá, et al. J Fungi (Basel). 2021 Nov;7(11):901. PMC8620032, F1

Late S. cerevisiae ergosterol biosynthetic pathway. Erg1: squalene monooxygenase. Erg7: lanosterol synthase. Erg11: lanosterol C-14 demethylase. Erg24: sterol C-14 reductase. Erg25: sterol C-4 methyloxydase. Erg26: sterol C-3 dehydrogenase. Erg27: sterol C-3 ketoreductase. Erg28 and Erg29: C-4 demethylation complex reaction. Erg6: sterol C-24 methyltransferase. Erg2: sterol C-8 isomerase. Erg3: sterol C-5 desaturase. Erg5: sterol C-22 desaturase. Erg4: sterol C-24 reductase. Sterol intermediates, enzymes, and their requirements of oxygen and iron are shown.

Automatic matches of the figure's words to Homo sapiens gene names (unchecked): ERG28
